# Bifunctional AAC/APH (gene AACA-APHD, UniProt Q4L605, HMDBP13572)

Organism: Staphylococcus haemolyticus JCSC1435
EC: 2.3.1.-, 2.7.1.190
Specific function: Involved in resistance to gentamicin, tobramycin, and kanamycin. Tobramycin and kanamycin resistance is due to the ACC activity, specified by N-terminal region. The C-terminal region is a kinase that phosphorylates several 4,6-disubstituted aminoglycosides.
Domains: APH (PF01636)

## Gene Ontology
Biological process: response to antibiotic
Cellular component: cytoplasm
Molecular function: ATP binding; N-acetyltransferase activity; kinase activity

## References
PMID 16237012